Pathway figure: Progerin expression in HGPS leads to DNA repair defect, replicative stress, and inflammation through DNA sensing in the cytosol
Paper: A Link between Replicative Stress, Lamin Proteins, and Inflammation. Simon Willaume, et al. Genes (Basel). 2021 Apr;12(4):552. PMC8070205, F8
Candidate Homo sapiens genes, from OCR of the figure and alias matching: CGAS, STAT1, RAD51, PCNA, MRE11, BRCA1, RIF1, RAD50

Caption: Progerin expression in HGPS leads to DNA repair defect, replicative stress, and inflammation through DNA sensing in the cytosol. Expression of Progerin and the ensuing genomic instability has recently been reported to contribute to the activation cGAS-STING pathway and the production of an inflammatory response that may accelerate the aging process in HGPS cells. Indeed, Progerin accumulation leads to replicative stress by the sequestration of PCNA, away from the fork, and aberrant recruitment of XPA to stalled fork, which impedes their RAD51-dependent protection leading to degradation of stalled fork by MRE11. HGPS cells present an important accumulation of DNA damage due in part to the decreased level of VDR caused by Progerin which leads to a diminution of key DNA repair factor such as RAD51, BRCA1 (leading likely an HR defect) and 53BP1. Recently, it was reported that a calcitriol treatment could reduce the effect of Progerin accumulation on the VDR level, thus partially rescuing DSB repair mechanism in HGPS cells. It has also been shown altered histone modifications in Progerin accumulating cells, leading to reduced level of H3K9me3 in G0/G1 cells, inducing a defective ATM activation and defective amplification of the γH2AX signal in response to the DSBs and an impaired recruitment of 53BP1 and RIF1 during NHEJ. In contrast, it has been also reported (in early passage), an increase of SUV39 protein and H3K9me3; the condensed chromatin preventing access to DNA repair factors lead to persistent DNA damage. Depletion of SUV39 H1 rescue the DNA repair factor recruitment. As described previously, replicative stress and DNA damage accumulation (through the different mechanisms described here) can lead to cytosolic DNA production, which activate the cGAS-STING pathway and production of inflammatory factors. Moreover, Progerin accumulation has been reported to increase proteins levels of cGAS, STING, and PRRs and induce a IFN-like response mediated by STAT1. As a result, Progerin cells show an increased level of ISG.
